Regulog: BirA - Streptococcaceae
Species: Streptococcaceae
Database: RegPrecise 3
Biological process: Biotin biosynthesis
Effector: Biotin
Regulator family: BirA
Regulator type: Transcription factor
Regulation mode: repressor
Genomes: Streptococcus pyogenes M1 GAS (4 genes); Streptococcus pneumoniae TIGR4 (1 genes); Streptococcus agalactiae 2603V/R (7 genes); Streptococcus mutans UA159 (1 genes); Streptococcus uberis 0140J (2 genes); Lactococcus lactis subsp. cremoris SK11 (6 genes); Lactococcus lactis subsp. lactis Il1403 (5 genes); Streptococcus thermophilus CNRZ1066 (2 genes); Streptococcus mitis B6 (1 genes); Streptococcus sanguinis SK36 (1 genes); Streptococcus suis 05ZYH33 (1 genes); Streptococcus gordonii str. Challis substr. CH1 (1 genes); Streptococcus dysgalactiae subsp. equisimilis GGS_124 (6 genes); Streptococcus equi subsp. zooepidemicus MGCS10565 (5 genes); Streptococcus gallolyticus UCN34 (6 genes)
Most common sites: ATAGTTACT-(16)-GTTAACTAT, ATAGTTACC-(16)-GTTTACTAT, AAAGTCACC-(16)-GGTTACAGT, ACAGTTACC-(16)-GTTGACAAA, TTTGTTACC-(16)-GTTGACATC, ATTGTAAAC-(16)-GTTAACAAT

Regulated gene orthologs, most conserved first:
- bioY2 (Substrate-specific component BioY of biotin ECF transporter): 9 of 15 genomes (SPy0207, SAG0463, SMU.1827, SUB1709, LACR_1953, L24031, SDEG_1996, Sez_0192, GALLO_2101)
- yemC (Zinc finger protein): 8 of 15 genomes (SPy0205, SAG0397, SUB1710, LACR_1951, L200067, SDEG_1997, Sez_0191, GALLO_2102)
- bioY (Substrate-specific component BioY of biotin ECF transporter): 7 of 15 genomes (SP_0783, str0674, smi_0834, SSA_1536, SSU05_0509, SGO_0746, GALLO_1527)
- yhfS (Putative acetyl-CoA acetyltransferase (EC 2.3.1.9)): 6 of 15 genomes (SPy0524, SAG0466, LACR_1956, L25946, SDEG_0561, Sez_1399)
- yhfT (Long-chain-fatty-acid--CoA ligase (EC 6.2.1.3)): 6 of 15 genomes (SPy0526, SAG0467, LACR_1955, L24742, SDEG_0562, Sez_1398)
- SAG0465 (putative thioesterase): 3 of 15 genomes (SAG0465, SDEG_0560, Sez_1400)
- bioB (Biotin synthase (EC 2.8.1.6)): 3 of 15 genomes (SAG0464, SDEG_0379, GALLO_1916)
- birA (Biotin biosynthesis repressor; Biotin-protein ligase (EC 6.3.4.15)): 2 of 15 genomes (LACR_1952, L0191)
- bioD (Dethiobiotin synthetase (EC 6.3.3.3)): 1 of 15 genomes (GALLO_1915)
